brilliant blue
Rattus norvegicus, Comparative Toxicogenomics Database, MeSH C006796

Brilliant blue results in increased expression of protein:
- Alb (PMID 22317828)

Brilliant blue results in increased activity of protein:
- Gpt (PMID 22317828)

Interactions in context:
- [Propylene Glycol co-treated with brilliant blue] results in increased expression of ALB protein (PMID 22317828)
- [ponceau 4R co-treated with Allura Red AC Dye co-treated with 6-hydroxy-5-((p- sulfophenyl)azo)-2-naphthalenesulfonic acid disodium salt co-treated with Tartrazine co-treated with Amaranth Dye co-treated with brilliant blue co-treated with Indigo Carmine co-treated with Erythrosine co-treated with azo rubin S] results in decreased expression of CHRNA4 protein (PMID 23429044)
- [ponceau 4R co-treated with Allura Red AC Dye co-treated with 6-hydroxy-5-((p- sulfophenyl)azo)-2-naphthalenesulfonic acid disodium salt co-treated with Tartrazine co-treated with Amaranth Dye co-treated with brilliant blue co-treated with Indigo Carmine co-treated with Erythrosine co-treated with azo rubin S] results in increased expression of CHRNB2 protein (PMID 23429044)
- [Erythrosine co-treated with ponceau 4R co-treated with Allura Red AC Dye co-treated with 6-hydroxy-5-((p- sulfophenyl)azo)-2-naphthalenesulfonic acid disodium salt co-treated with Tartrazine co-treated with Amaranth Dye co-treated with brilliant blue co-treated with azo rubin S co-treated with Indigo Carmine] affects the expression of CYP1A1 protein (PMID 27852938)
- [brilliant blue co-treated with Propylene Glycol] results in increased activity of GPT protein (PMID 22317828)
- [Erythrosine co-treated with ponceau 4R co-treated with Allura Red AC Dye co-treated with 6-hydroxy-5-((p- sulfophenyl)azo)-2-naphthalenesulfonic acid disodium salt co-treated with Tartrazine co-treated with Amaranth Dye co-treated with brilliant blue co-treated with azo rubin S co-treated with Indigo Carmine] results in decreased expression of GRIN2A protein (PMID 31679476)
- [ponceau 4R co-treated with Allura Red AC Dye co-treated with 6-hydroxy-5-((p- sulfophenyl)azo)-2-naphthalenesulfonic acid disodium salt co-treated with Tartrazine co-treated with Amaranth Dye co-treated with brilliant blue co-treated with Indigo Carmine co-treated with Erythrosine co-treated with azo rubin S] results in decreased expression of GRIN2A protein (PMID 23429044)
- [ponceau 4R co-treated with Allura Red AC Dye co-treated with 6-hydroxy-5-((p- sulfophenyl)azo)-2-naphthalenesulfonic acid disodium salt co-treated with Tartrazine co-treated with Amaranth Dye co-treated with brilliant blue co-treated with Indigo Carmine co-treated with Erythrosine co-treated with azo rubin S] results in increased expression of GRIN2A protein (PMID 23429044)
- [Erythrosine co-treated with ponceau 4R co-treated with Allura Red AC Dye co-treated with 6-hydroxy-5-((p- sulfophenyl)azo)-2-naphthalenesulfonic acid disodium salt co-treated with Tartrazine co-treated with Amaranth Dye co-treated with brilliant blue co-treated with azo rubin S co-treated with Indigo Carmine] results in decreased expression of GRIN2B protein (PMID 31679476)
- [Erythrosine co-treated with ponceau 4R co-treated with Allura Red AC Dye co-treated with 6-hydroxy-5-((p- sulfophenyl)azo)-2-naphthalenesulfonic acid disodium salt co-treated with Tartrazine co-treated with Amaranth Dye co-treated with brilliant blue co-treated with azo rubin S co-treated with Indigo Carmine] results in decreased expression of GSTA1 protein (PMID 27852938)
- [Erythrosine co-treated with ponceau 4R co-treated with Allura Red AC Dye co-treated with 6-hydroxy-5-((p- sulfophenyl)azo)-2-naphthalenesulfonic acid disodium salt co-treated with Tartrazine co-treated with Amaranth Dye co-treated with brilliant blue co-treated with azo rubin S co-treated with Indigo Carmine] results in increased expression of GSTM1 protein (PMID 27852938)
- [Erythrosine co-treated with ponceau 4R co-treated with Allura Red AC Dye co-treated with 6-hydroxy-5-((p- sulfophenyl)azo)-2-naphthalenesulfonic acid disodium salt co-treated with Tartrazine co-treated with Amaranth Dye co-treated with brilliant blue co-treated with azo rubin S co-treated with Indigo Carmine] results in decreased expression of GSTT1 protein (PMID 27852938)
- [Erythrosine co-treated with ponceau 4R co-treated with Allura Red AC Dye co-treated with 6-hydroxy-5-((p- sulfophenyl)azo)-2-naphthalenesulfonic acid disodium salt co-treated with Tartrazine co-treated with Amaranth Dye co-treated with brilliant blue co-treated with azo rubin S co-treated with Indigo Carmine] results in increased expression of MKI67 protein (PMID 24941295)
- [Erythrosine co-treated with ponceau 4R co-treated with Allura Red AC Dye co-treated with 6-hydroxy-5-((p- sulfophenyl)azo)-2-naphthalenesulfonic acid disodium salt co-treated with Tartrazine co-treated with Amaranth Dye co-treated with brilliant blue co-treated with azo rubin S co-treated with Indigo Carmine] results in decreased expression of VIL1 protein (PMID 24941295)

Effects on cell and tissue processes:
- brilliant blue results in increased alkaline phosphatase activity, in Serum (PMID 22317828)
- [Propylene Glycol co-treated with brilliant blue] results in increased alkaline phosphatase activity, in Serum (PMID 22317828)
- brilliant blue affects cell migration, in Myocytes, Smooth Muscle, Cell Line, Transformed (PMID 27763268)
- brilliant blue inhibits the reaction [3'-O-(4-benzoyl)benzoyladenosine 5'-triphosphate affects cellular calcium ion homeostasis], in Aorta (PMID 25704409)
- brilliant blue affects cellular metabolic process, in Myocytes, Smooth Muscle, Cell Line, Transformed (PMID 27763268)
- [brilliant blue co-treated with Indigo Carmine co-treated with Amaranth Dye co-treated with Erythrosine co-treated with Tartrazine co-treated with 6-hydroxy-5-((p- sulfophenyl)azo)-2-naphthalenesulfonic acid disodium salt] results in decreased choline transport, in Brain (PMID 39341)
- [Erythrosine co-treated with ponceau 4R co-treated with Allura Red AC Dye co-treated with 6-hydroxy-5-((p- sulfophenyl)azo)-2-naphthalenesulfonic acid disodium salt co-treated with Tartrazine co-treated with Amaranth Dye co-treated with brilliant blue co-treated with azo rubin S co-treated with Indigo Carmine] affects cilium organization, in Larynx, Trachea (PMID 24941295)
- brilliant blue affects creatinine metabolic process, in Serum (PMID 22317828)
- [brilliant blue affects creatinine metabolic process] which results in increased abundance of Creatinine, in Serum (PMID 22317828)
- [Propylene Glycol co-treated with brilliant blue] affects creatinine metabolic process, in Serum (PMID 22317828)
- [[Propylene Glycol co-treated with brilliant blue] affects creatinine metabolic process] which results in increased abundance of Creatine, in Serum (PMID 22317828)
- [brilliant blue co-treated with Indigo Carmine co-treated with Amaranth Dye co-treated with Erythrosine co-treated with Tartrazine co-treated with 6-hydroxy-5-((p- sulfophenyl)azo)-2-naphthalenesulfonic acid disodium salt] results in decreased gamma-aminobutyric acid import, in Brain (PMID 39341)
- brilliant blue inhibits the reaction [3'-O-(4-benzoyl)benzoyladenosine 5'-triphosphate results in increased glutamate secretion, neurotransmission], in Cerebral Cortex, Synaptosomes (PMID 26071109)
- brilliant blue affects glutathione metabolic process, in Blood (PMID 22317828)
- brilliant blue affects glutathione metabolic process, in Liver (PMID 22317828)
- [brilliant blue affects glutathione metabolic process] which results in decreased abundance of Glutathione, in Blood (PMID 22317828)
- [brilliant blue affects glutathione metabolic process] which results in decreased abundance of Glutathione, in Liver (PMID 22317828)
- [Propylene Glycol co-treated with brilliant blue] affects glutathione metabolic process, in Blood (PMID 22317828)
- [Propylene Glycol co-treated with brilliant blue] affects glutathione metabolic process, in Liver (PMID 22317828)
- [[Propylene Glycol co-treated with brilliant blue] affects glutathione metabolic process] which results in decreased abundance of Glutathione, in Blood (PMID 22317828)
- [[Propylene Glycol co-treated with brilliant blue] affects glutathione metabolic process] which results in decreased abundance of Glutathione, in Liver (PMID 22317828)
- brilliant blue results in decreased glutathione transferase activity, in Blood (PMID 22317828)
- brilliant blue results in decreased glutathione transferase activity, in Liver (PMID 22317828)
- [Propylene Glycol co-treated with brilliant blue] results in decreased glutathione transferase activity, in Blood (PMID 22317828)
- [Propylene Glycol co-treated with brilliant blue] results in decreased glutathione transferase activity, in Liver (PMID 22317828)
- [brilliant blue co-treated with Indigo Carmine co-treated with Amaranth Dye co-treated with Erythrosine co-treated with Tartrazine co-treated with 6-hydroxy-5-((p- sulfophenyl)azo)-2-naphthalenesulfonic acid disodium salt] results in decreased glycine transport, in Brain (PMID 39341)
- [Food Coloring Agents results in increased abundance of [brilliant blue co-treated with Indigo Carmine co-treated with Fast Green FCF co-treated with Erythrosine co-treated with Tartrazine co-treated with 6-hydroxy-5-((p- sulfophenyl)azo)-2-naphthalenesulfonic acid disodium salt co-treated with orange B]] which results in decreased habituation (PMID 551301)
- brilliant blue results in increased L-alanine:2-oxoglutarate aminotransferase activity, in Serum (PMID 22317828)
- [brilliant blue results in increased L-alanine:2-oxoglutarate aminotransferase activity] which results in increased activity of GPT protein, in Serum (PMID 22317828)
- [Propylene Glycol co-treated with brilliant blue] results in increased L-alanine:2-oxoglutarate aminotransferase activity, in Serum (PMID 22317828)
- brilliant blue results in increased L-aspartate:2-oxoglutarate aminotransferase activity, in Serum (PMID 22317828)
- [Propylene Glycol co-treated with brilliant blue] results in increased L-aspartate:2-oxoglutarate aminotransferase activity, in Serum (PMID 22317828)
- [[Propylene Glycol co-treated with brilliant blue] results in increased L-aspartate:2-oxoglutarate aminotransferase activity] which results in increased activity of GPT protein, in Serum (PMID 22317828)
- [Food Coloring Agents results in increased abundance of [brilliant blue co-treated with Indigo Carmine co-treated with Fast Green FCF co-treated with Erythrosine co-treated with Allura Red AC Dye co-treated with Tartrazine co-treated with 6-hydroxy-5-((p- sulfophenyl)azo)-2-naphthalenesulfonic acid disodium salt co-treated with orange B]] which results in decreased learning (PMID 7464455)
- [Food Coloring Agents results in increased abundance of [brilliant blue co-treated with Indigo Carmine co-treated with Fast Green FCF co-treated with Erythrosine co-treated with Tartrazine co-treated with 6-hydroxy-5-((p- sulfophenyl)azo)-2-naphthalenesulfonic acid disodium salt co-treated with orange B]] which results in decreased learning (PMID 551301)
- [brilliant blue co-treated with Indigo Carmine co-treated with Amaranth Dye co-treated with Erythrosine co-treated with Tartrazine co-treated with 6-hydroxy-5-((p- sulfophenyl)azo)-2-naphthalenesulfonic acid disodium salt] results in decreased L-glutamate import, in Brain (PMID 39341)
- [Erythrosine co-treated with ponceau 4R co-treated with Allura Red AC Dye co-treated with 6-hydroxy-5-((p- sulfophenyl)azo)-2-naphthalenesulfonic acid disodium salt co-treated with Tartrazine co-treated with Amaranth Dye co-treated with brilliant blue co-treated with azo rubin S co-treated with Indigo Carmine] affects locomotion involved in locomotory behavior (PMID 22323474)
- [Food Coloring Agents results in increased abundance of [brilliant blue co-treated with Indigo Carmine co-treated with Fast Green FCF co-treated with Erythrosine co-treated with Allura Red AC Dye co-treated with Tartrazine co-treated with 6-hydroxy-5-((p- sulfophenyl)azo)-2-naphthalenesulfonic acid disodium salt co-treated with orange B]] which results in increased locomotory behavior (PMID 7464455)
- [Food Coloring Agents results in increased abundance of [brilliant blue co-treated with Indigo Carmine co-treated with Fast Green FCF co-treated with Erythrosine co-treated with Tartrazine co-treated with 6-hydroxy-5-((p- sulfophenyl)azo)-2-naphthalenesulfonic acid disodium salt co-treated with orange B]] which results in decreased locomotory behavior (PMID 551301)
- [Allura Red AC Dye co-treated with Tartrazine co-treated with 6-hydroxy-5-((p- sulfophenyl)azo)-2-naphthalenesulfonic acid disodium salt co-treated with brilliant blue] affects locomotory exploration behavior (PMID 24937660)
- [brilliant blue co-treated with Indigo Carmine co-treated with Fast Green FCF co-treated with Erythrosine co-treated with Allura Red AC Dye co-treated with Tartrazine co-treated with 6-hydroxy-5-((p- sulfophenyl)azo)-2-naphthalenesulfonic acid disodium salt] results in increased negative regulation of appetite, in Brain, Body Regions (PMID 6146662)
- [brilliant blue co-treated with Indigo Carmine co-treated with Fast Green FCF co-treated with Erythrosine co-treated with Allura Red AC Dye co-treated with Tartrazine co-treated with 6-hydroxy-5-((p- sulfophenyl)azo)-2-naphthalenesulfonic acid disodium salt] results in increased negative regulation of locomotion, in Brain, Body Regions (PMID 6146662)
- [brilliant blue co-treated with Indigo Carmine co-treated with Amaranth Dye co-treated with Erythrosine co-treated with Tartrazine co-treated with 6-hydroxy-5-((p- sulfophenyl)azo)-2-naphthalenesulfonic acid disodium salt] results in increased negative regulation of norepinephrine uptake, in Brain (PMID 39341)
- [brilliant blue co-treated with Indigo Carmine co-treated with Amaranth Dye co-treated with Erythrosine co-treated with Tartrazine co-treated with 6-hydroxy-5-((p- sulfophenyl)azo)-2-naphthalenesulfonic acid disodium salt] results in increased negative regulation of serotonin uptake, in Brain (PMID 39341)
- brilliant blue inhibits the reaction [Oxaliplatin results in increased response to pain], in Foot (PMID 26071109)
- brilliant blue results in decreased superoxide dismutase activity, in Blood (PMID 22317828)
- brilliant blue results in decreased superoxide dismutase activity, in Liver (PMID 22317828)
- [Propylene Glycol co-treated with brilliant blue] results in decreased superoxide dismutase activity, in Blood (PMID 22317828)
- [Propylene Glycol co-treated with brilliant blue] results in decreased superoxide dismutase activity, in Liver (PMID 22317828)
- [brilliant blue co-treated with Indigo Carmine co-treated with Amaranth Dye co-treated with Erythrosine co-treated with Tartrazine co-treated with 6-hydroxy-5-((p- sulfophenyl)azo)-2-naphthalenesulfonic acid disodium salt] results in decreased taurine transport, in Brain (PMID 39341)
- brilliant blue affects urea metabolic process, in Serum (PMID 22317828)
- [brilliant blue affects urea metabolic process] which results in increased abundance of Urea, in Serum (PMID 22317828)
- [Propylene Glycol co-treated with brilliant blue] affects urea metabolic process, in Serum (PMID 22317828)
- [[Propylene Glycol co-treated with brilliant blue] affects urea metabolic process] which results in increased abundance of Urea, in Serum (PMID 22317828)
- brilliant blue inhibits the reaction [3'-O-(4-benzoyl)benzoyladenosine 5'-triphosphate results in increased vasoconstriction], in Aorta (PMID 25704409)
